NhaR regulon
Shewanella baltica OS155, RegPrecise 3

Biological process: Osmotic stress response
Effector: Potassium ion
Regulator family: LysR
Regulator locus tag: Sbal_1191
Regulog: NhaR - Shewanellaceae
Regulator type: Transcription factor
Regulation mode: activator
Size: 8 genes in 2 operons
Method: comparative genomics reconstruction; positions are relative to the first gene's start codon

Regulated operons:
- nhaA-SO1337-nhaR. Site: CCTCGGAATAACCGAGG at -96 (score 5.8). Genes: nhaA (Sbal_1189): Na+/H+ antiporter NhaA; SO1337 (Sbal_1190): hypothetical protein; nhaR (Sbal_1191): Transcriptional activator of sodium-proton antiporter, LysR family.
- ccoH-ccoI-ccoS-SO2357-fnr. Site: CCTCGAAGACTTCGAGG at -88 (score 5.4). Genes: ccoH (Sbal_2205): Cbb3-type cytochrome oxidase assembly protein; ccoI (Sbal_2206): Cbb3-type cytochrome oxidase, copper translocating P-ATPase; ccoS (Sbal_2207): Cbb3-type cytochrome oxidase assembly protein; SO2357 (Sbal_2208): Integral membrane protein; fnr (Sbal_2209): Fumarate and nitrate reduction regulatory protein, Crp family.
